iECSF_1327: Glyoxylate Metabolism
Organism: Escherichia coli SE15
4 reactions and 4 genes.

- 2 Glyoxylate + H+ => 2-Hydroxy-3-oxopropanoate + CO2 in the cytosol. Glyoxalate carboligase (EC 4.1.1.47), encoded by ECSF_0470.
- ATP + (R)-Glycerate => 3-Phospho-D-glycerate + ADP + H+ in the cytosol. Glycerate kinase (EC 2.7.1.31), encoded by ECSF_0476.
- Glyoxylate + H+ + NADH => Glycolate + NAD+ in the cytosol. Glycolate dehydrogenase (NAD) (EC 1.1.1.79, 1.1.1.26, 1.1.1.29), encoded by ECSF_3388 or ECSF_0932.
- Glyoxylate + H+ + NADPH => Glycolate + NADP+ in the cytosol. Glycolate dehydrogenase (NADP) (EC 1.1.1.79), encoded by ECSF_0932 or ECSF_3388.